Regulon: PdxW regulon
Organism: Streptomyces avermitilis MA-4680
Source: RegPrecise 3
Regulator type: Transcription factor
Size: 3 genes in 3 operons
Method: comparative genomics reconstruction; positions are relative to the first gene's start codon
Biological process: Pyridoxine/pyridoxal homeostasis
Regulator family: GntR/MocR
Regulator locus tag: SAV_7000, SAV_6971
Regulog: PdxW - Streptomycetaceae

Regulated operons:
Operon pdxW
  Site: TATGTATTGATACATA at -25 (score 4)
  pdxW (SAV_6971): Predicted transcriptional regulator of pyridoxine metabolism, GntR/MocR family
Operon pdxW
  Sites: ATTGTATTAGTGCATA at -25 (score 4.9); TTTGTGCTAGGAGAGT at -3 (score 4.6)
  pdxW (SAV_7000): Predicted transcriptional regulator of pyridoxine metabolism, GntR/MocR family
Operon pdxO
  Sites: ACTCTCCTAGCACAAA at -36 (score 4.6); TATGCACTAATACAAT at -14 (score 4.9)
  pdxO (SAV_6999): Pyridoxamine 5'-phosphate oxidase-related, FMN-binding
